Type: protein
Organism: Homo sapiens

Targets:
[this protein] up-regulates Excitatory_synaptic_transmission (phenotype) (indirect). PMID 24564659
[this protein] up-regulates the activity of GNAI1 by binding. PMID 35302493
[this protein] up-regulates the activity of GNAI2 by binding. PMID 35302493
[this protein] up-regulates the activity of GNAO1 by binding. PMID 37742189, PMID 35302493
[this protein] up-regulates the activity of GNAS by binding. PMID 20055706
[this protein] up-regulates the activity of GNAZ by binding. PMID 35302493
[this protein] up-regulates the quantity of calcium(2+) (small molecule) by relocalization. PMID 29953871

Regulator: GRM8
Identifier: O00222
Protein name: Metabotropic glutamate receptor 8